Esr1 (estrogen receptor 1 (alpha))
Mus musculus, PhosphoSitePlus regulatory sites

Protein type: DNA-binding; Nuclear receptor; Transcription factor
UniProt: P19785

Modified sites with a known effect (3):
- S122 phosphorylation: LHPPPQLsPFLHPHG | domain Oest_recep | function: protein degradation | process: transcription, altered; translation, inhibited | note: A reduction of basal transcriptional activity was observed when S122 was mutated. The effect of the replacement was increased by the introduction of mutations into AF-2 in the hormone binding domain. Optimum phosphorylation of S122 is dependent on the phosphorylation of S298. | PMID 32697984; 8541227
- S171 phosphorylation: NGRERLSsSNEKGNM | domain Oest_recep | function: activity, induced | process: cell differentiation, induced; transcription, induced | PMID 16585156; 28686577
- S216 phosphorylation: CKAFFKRsIQGHNDY | domain zf-C4 | function: molecular association, regulation | process: cell motility, induced; apoptosis, inhibited; transcription, induced; transcription, inhibited | protein binding: CaR (induced) | other binding: DNA (induced) | PMID 24386386; 26585153; 32193417; 32727504
